Organism: Homo sapiens
Source: PhosphoSitePlus regulatory sites

Modified sites with a known effect (1):
- S82 phosphorylation: GNLHRTSsVPEYVYN | function: molecular association, regulation; intracellular localization | protein binding: 14-3-3 beta (induced) | PMID 12941695

Protein: PKP2 (plakophilin 2)
Protein type: Cell adhesion; Membrane protein, integral; Motility/polarity/chemotaxis
UniProt: Q99959
